MNXR147910: S-adenosyl-L-methionine:tRNA (guanosine-2'-O-)-methyltransferase

Reaction: S-adenosyl-L-homocysteine + H(+) + tRNA containing 2'-O-methylguanosine = S-adenosyl-L-methionine + tRNA guanine
Mass and charge balanced.
Compounds:
- S-adenosyl-L-homocysteine (MNXM1102167; chebi:57856), C14H20N6O5S, charge 0, SMILES NC1=NC=NC2=C1N=CN2[C@@H]1O[C@H](CSCC[C@H]([NH3+])C(=O)[O-])[C@@H](O)[C@H]1O
- H(+) (MNXM1; mnx:PROTON), H, charge 1, SMILES [H+]
- tRNA containing 2'-O-methylguanosine (MNXM92685; keggC:C04545), C21H32N5O20P3*2, charge 0, SMILES [*][C@@H]1O[C@H](COP(=O)(O)O[C@H]2[C@@H](OC)[C@H](N3C=NC4=C3N=C(N)NC4=O)O[C@@H]2COP(=O)(O)O[C@H]2[C@@H](O)[C@H]([*])O[C@@H]2COP(=O)(O)O)[C@@H](O)[C@H]1O
- S-adenosyl-L-methionine (MNXM1363767; chebi:59789), C15H23N6O5S, charge 1, SMILES C[S+](CC[C@H]([NH3+])C(=O)[O-])C[C@H]1O[C@@H](N2C=NC3=C2N=CN=C3N)[C@H](O)[C@@H]1O
- tRNA guanine (MNXM735035; keggC:C01977), C20H30N5O20P3*2, charge 0, SMILES [*][C@@H]1O[C@H](COP(=O)(O)O[C@H]2[C@@H](O)[C@H](N3C=NC4=C3N=C(N)NC4=O)O[C@@H]2COP(=O)(O)O[C@H]2[C@@H](O)[C@H]([*])O[C@@H]2COP(=O)(O)O)[C@@H](O)[C@H]1O
EC numbers: 2.1.1.34 (tRNA (guanosine(18)-2'-O)-methyltransferase)

The same reaction in each source database:
- KEGG R02917 (S-adenosyl-L-methionine:tRNA (guanosine-2'-O-)-methyltransferase): S-Adenosyl-L-methionine + tRNA guanine <=> S-Adenosyl-L-homocysteine + tRNA containing 2'-O-methylguanosine
